EPS8L3 (Homo sapiens): relations recorded in Comparative Toxicogenomics Database

EPS8L3 is affected by 2,3,7,8-tetrachlorodibenzodioxine [PMID 20106945, 21632981]; Aflatoxin B2 alpha [PMID 30157460]; N-Nitrosopyrrolidine [PMID 32234424]; O-methyleugenol [PMID 32234424]; aflatoxin B1 [PMID 20106945, 27153756]; benzo[a]pyrene [PMID 21632981, 27901495, 30157460, 32234424]; benzo[e]pyrene [PMID 30157460]; caffeine [PMID 35688186]; cisplatin [PMID 27392435]; cyclosporin A [PMID 20106945, 25562108, 27989131]; fulvestrant [PMID 31601247]; methapyrilene [PMID 30157460]; niclosamide [PMID 28284560]; paracetamol [PMID 29067470]; quinolin-8-ol [PMID 21632981]; sodium arsenite [PMID 29301061, 37682722]; valproic acid [PMID 29154799].